Reaction class: C1b-C1c:*-O1a:C4a+C8y-C1b+C8y; C4a-C1b:O4a+*-*+N1a:C1b-C1c; O4a-O1a:C4a+*-*+C1c:*-*
KEGG reaction class RC00913 (atom-type changes at the reaction centre, the different atoms and the matched atoms)

## Substrate-product pairs
- 4-Hydroxyphenylacetaldehyde / Octopamine

## Reactions
- Octopamine <=> 4-Hydroxyphenylacetaldehyde + Ammonia (R03358)
